PR:Q16654
Homo sapiens, iPTMnet

Substrates (phosphorylation sites) (1):
- PDHA1 (pyruvate dehydrogenase E1 subunit alpha 1): S293 (PRO); S300 (PRO); PMID 11485553, 19341700, 7782287
